Ovulatory cascade
Prostaglandin E2 involvement in mammalian female fertility: ovulation, fertilization, embryo development and early implantation. Jean Damascene Niringiyumukiza, et al. Reprod Biol Endocrinol. 2018;16:43. PMC5928575, F2

Ovulatory cascade. LH/hCG induces PGE2 synthesis and secretion in cumulus cells. Additionally, granulosa cells under FSH stimulation release PGE2, which is coupled with PGT and transported to the cumulus cell membrane to bind the PGE2 receptors EP2 and EP4. Via these receptors, PGE2 induces MAPK phosphorylation, increases intracellular cAMP levels and activates the PKB/MAPK3/1 pathway to stimulate ovulatory gene expression. Furthermore, PGE2 stimulates Angiotensin II to inhibit the inhibitory factors against meiotic maturation, released by theca cells

Automatic matches of the figure's words to Homo sapiens gene names (unchecked): MT-CO1, EREG, AREG, TNFAIP6, HAS2
